Cycloeudesmol
KEGG compound C09651

## Properties
- Formula: C15H26O
- Exact mass: 222.1984
- Mol weight: 222.37

## Classification
- Lipids > PR  Prenol lipids > PR01 Isoprenoids > PR0103 C15 isoprenoids (sesquiterpenes) > PR010323 Cycloeudesmane sesquiterpenoids
- Phytochemical compounds > Terpenoids > Sesquiterpenoids (C15) > Eudesmanes

## Cross-references
- CAS: 53823-06-6
- PubChem: 11841
- ChEBI: 4001
- KNApSAcK: C00003123
- J-GLOBAL: J89.820A
